EC 1.3.1.119: chlorobenzene dihydrodiol dehydrogenase

Class: Oxidoreductases (EC 1.-.-.-) > Acting on the CH-CH group of donors (EC 1.3.-.-) > With NAD(+) or NADP(+) as acceptor (EC 1.3.1.-)
Reaction catalysed:
- (1R,2R)-3-chlorocyclohexa-3,5-diene-1,2-diol + NAD(+) = 3-chlorocatechol + NADH + H(+)
Rhea reactions: (1R,2R)-3-chlorocyclohexa-3,5-diene-1,2-diol + NAD(+) = 3-chlorocatechol + NADH + H(+) (RHEA:57608)
Comments:
- This bacterial enzyme can transform various dihydrodiols of chlorobenzenes into the respective catechols, including the dihydrodiols of mono-, di-, tri-, and tetra-chlorinated benzenes.
- It also accepts the dihydrodiols of various chlorotoluenes.
- Substrates for the enzyme are generated by the broad spectrum EC 1.14.12.26.
Pathways recorded on its proteins:
- Aromatic compound metabolism (1)

Swiss-Prot proteins (1 in 1 organisms):
- Cupriavidus sp. (strain PS12): tecB (O69264)
